NCK1
Organism: Homo sapiens

Complexes listed under this subunit:
1. CD3E x2, NCK1 x2 [PDB; PDB:5qu2]
2. HT_DM_Cluster396: NCK2, NCK1, PTPN2, PTPN1 [Compleat; PMID 22036573]
3. Cd3e-Nck1-Mink1 complex: NCK2, CD3E, NCK1, MINK1 [Compleat; PMID 15608642]
4. NCK1 x2 [PDB; PDB:5qua, PDB:5qu5, PDB:5qu1, PDB:5qu4, PDB:5qu6, PDB:5qu7, PDB:5qu3]
5. Ternary complex (Abl1, Dok1, Nck1): NCK2, ABL1, NCK1, DOK1 [Compleat; PMID 15148308]
6. Dok1-Map4k4-Nck1-Rasa1 complex: NCK2, MAP4K4, NCK1, RASA1, DOK1 [Compleat; PMID 10669731]